Pathway: glycerophospholipid metabolism
Organism: Yersinia pseudotuberculosis serotype IB (strain PB1/+)

Class: Membrane lipid metabolism

Member: Glycerol-3-phosphate dehydrogenase [NAD(P)+], gene gpsA (YPTS_0066), UniProt B2JYQ1, EC 1.1.1.94
  dihydroxyacetone phosphate + NADH + H(+) => sn-glycerol 3-phosphate + NAD(+) [RHEA:11092]
  dihydroxyacetone phosphate + NADPH + H(+) => sn-glycerol 3-phosphate + NADP(+) [RHEA:11096]
  Location: Cytoplasm
  Function: Catalyzes the reduction of the glycolytic intermediate dihydroxyacetone phosphate (DHAP) to sn-glycerol 3-phosphate (G3P), the key precursor for phospholipid synthesis.
  Evidence for the pathway: by sequence model
